Nop56: innate immunity interactions
Curated in InnateDB. Organism: Mus musculus.

- Eed physically associates with Nop56 (physical association). coimmunoprecipitation, stem cell, embryo, PMID 24457600